RET (ret proto-oncogene)
Homo sapiens, OmniPath curated transcription factor targets

Targets, with the resources that list them (3):
- GLI1 (GLI family zinc finger 1): KEGG
- GLI3 (GLI family zinc finger 3): KEGG
- INO80B (INO80 complex subunit B): KEGG
